PreQ1 - Bacillales
Bacillales, RegPrecise 3

Biological process: Queuosine biosynthesis
Effector: Pre-queuosine1
Regulator family: RF00522
Regulator type: RNA regulatory element
Genomes: Bacillus clausii KSM-K16 (5 genes); Oceanobacillus iheyensis HTE831 (5 genes); Bacillus subtilis subsp. subtilis str. 168 (4 genes); Bacillus cereus ATCC 14579 (5 genes); Geobacillus kaustophilus HTA426 (4 genes); Bacillus halodurans C-125 (4 genes); Bacillus licheniformis DSM 13 (4 genes); Bacillus pumilus SAFR-032 (4 genes); Paenibacillus sp. JDR-2 (4 genes); Bacillus amyloliquefaciens FZB42 (4 genes); Anoxybacillus flavithermus WK1 (3 genes)

Regulated gene orthologs, most conserved first:
- queD (Queuosine biosynthesis QueD, PTPS-I): 11 of 11 genomes (ABC2128, OB2804, BSU13730, BC1342, GK0976, BH2243, BLi01528, BPUM_1264, Pjdr2_4315, RBAM_013500, Aflv_1970)
- queE (Queuosine Biosynthesis QueE Radical SAM): 11 of 11 genomes (ABC2127, OB2803, BSU13740, BC1343, GK0977, BH2242, BLi01529, BPUM_1265, Pjdr2_4314, RBAM_013510, Aflv_1969)
- queC (Queuosine Biosynthesis QueC ATPase): 10 of 11 genomes (ABC2129, BSU13720, BC1341, GK0975, BH2244, BLi01527, BPUM_1263, Pjdr2_4316, RBAM_013490, Aflv_1971)
- queF (NADPH dependent preQ0 reductase): 10 of 11 genomes (ABC2126, OB2210, BSU13750, BC1344, GK0978, BH2241, BLi01530, BPUM_1266, Pjdr2_4313, RBAM_013520)
- ypdP (Substrate-specific component YpdP (COG1738) of predicted queuosine-regulated ECF transporter): 2 of 11 genomes (ABC0888, OB2209)
- queT (Substrate-specific component QueT (COG4708) of predicted queuosine-regulated ECF transporter): 2 of 11 genomes (OB0440, BC1599)
